Events in order:
1. Molecular initiating event: Increase, Reactive oxygen species [cellular level]
2. Key event: Increase, Oxidative Stress [molecular level]
3. Key event: Increase, Oxidative DNA damage [molecular level]
4. Key event: Inadequate DNA repair [cellular level]
5. Key event: Increase, DNA strand breaks [molecular level]
6. Key event: Increase, Cell cycle disruption [cellular level]
7. Key event: Decrease, Cell proliferation [cellular level]
8. Adverse outcome: Decrease, Growth [individual level]

Causal links:
- Increase, Reactive oxygen species -> Increase, Oxidative Stress (adjacent, evidence high, quantitative understanding moderate)
- Increase, Oxidative Stress -> Increase, Oxidative DNA damage (adjacent, evidence high, quantitative understanding moderate)
- Increase, Oxidative DNA damage -> Inadequate DNA repair (adjacent, evidence high, quantitative understanding low)
- Inadequate DNA repair -> Increase, DNA strand breaks (adjacent, evidence high, quantitative understanding low)
- Increase, DNA strand breaks -> Increase, Cell cycle disruption (adjacent, evidence high, quantitative understanding moderate)
- Increase, Cell cycle disruption -> Decrease, Cell proliferation (adjacent, evidence high, quantitative understanding moderate)
- Decrease, Cell proliferation -> Decrease, Growth (adjacent, evidence high, quantitative understanding moderate)

Prototypical stressors: Hydrogen peroxide (CAS 7722-84-1); Paraquat (CAS 4685-14-7); tert-Butyl hydroperoxide (CAS 75-91-2); Ionizing Radiation; Ultraviolet B radiation; Silver (CAS 7440-22-4); Silver nanoparticles; Heavy metals (cadmium, lead, copper, iron, nickel)

Taxa (evidence): green algae (high), fish (high), mammals (high), humans (high), crustaceans (moderate)
Life stages: All life stages (moderate)
Sex: Unspecific (high)

Name: Increase in reactive oxygen species leading to growth inhibition via oxidative DNA damage and cell cycle disruption
Adverse outcome pathway 324, AOP-Wiki. Short name: ROS leading to growth inhibition via oxidative DNA damage and cell cycle disruption
OECD status: Under Development

Abstract:
This adverse outcome pathway (AOP 324) describes a linear genotoxic route by which increased reactive oxygen species (ROS) can lead to decreased organismal growth. In this AOP, increased ROS is treated operationally as the molecular initiating event (MIE) because it represents the earliest common measurable redox perturbation shared by many stressors within the broader ROS-mediated AOP networks. Increased ROS leads to oxidative stress, which causes oxidative DNA damage. When oxidative DNA lesions exceed or impair repair capacity, inadequate DNA repair can occur, allowing DNA strand breaks to accumulate. Strand breaks activate cell cycle checkpoint responses and disrupt progression through the cell cycle. Sustained cell cycle disruption reduces cell proliferation, and reduced cell proliferation ultimately contributes to decreased growth.
The AOP reuses and connects existing AOP-Wiki components, including key events (KEs) and key event relationships (KERs) from OECD/WPHA-WNT endorsed AOPs. In particular, the oxidative DNA damage module is derived from AOP 296, the oxidative stress and DNA damage context is supported by AOP 478, the cell-cycle disruption KE is shared with AOP 212, and the link from decreased cell proliferation to decreased growth is reused from AOP 263 (AOP-Wiki, 2026a, 2026b, 2026c, 2026d; OECD, 2022, 2023; Carrothers et al., 2025). The AOP is biologically plausible across aerobic eukaryotes because ROS metabolism, antioxidant defenses, DNA damage response pathways, DNA repair, cell cycle regulation, and growth processes are broadly conserved. Empirical support is derived from studies in algae, fish embryos and cell lines, mammalian cells, and other systems exposed to oxidative or genotoxic stressors. The AOP is expected to be useful for mechanistic interpretation of oxidative stress-related toxicity, support of integrated approaches to testing and assessment (IATA), and prioritization of stressors that produce oxidative DNA damage and growth impairment.
Acknowledgement
This project was funded by the Research Council of Norway (RCN), grant no. RCN-315929 “EXPECT: In silico and experimental screening platform for characterizing environmental impact of industry development in the Arctic” (https://www.niva.no/en/projects/expect), the European Partnership for the Assessment of Risks from Chemicals (PARC) through European Union’s Horizon Europe research and innovation programme (Grant Agreement No 101057014, and supported by the NIVA Computational Toxicology Program, NCTP (https://www.niva.no/en/featured-pages/nctp, grant. No. RCN-342628).
AI disclosure
Artificial intelligence (AI) tools were used to support literature prioritization, review and AOP-Wiki page preparation in this work. AOP-helpFinder was used for automated literature mining, and ChatGPT (OpenAI) was used as an auxiliary tool for title and abstract screening, extraction of study metadata, and identification of potential weight-of-evidence indicators. AI-assisted outputs were used only to organize and prioritize information and were verified against the original sources by the authors before inclusion. Additional AI assistance was used for formatting, copy-editing, citation cross-checking, and harmonization of the AOP-Wiki pages. All scientific interpretations, weight-of-evidence judgments, final wording, and conclusions were determined and approved by the authors, who take full responsibility for the content and integrity of the work.

Background:
ROS are continuously formed during aerobic metabolism and are also generated in response to environmental stressors. At controlled levels, ROS participate in redox signaling, while excessive ROS can disturb redox homeostasis and initiate oxidative damage to cellular macromolecules (Schieber and Chandel, 2014; Sies et al., 2017). DNA is a major target of oxidative attack. Oxidative DNA lesions such as 8-oxo-2'-deoxyguanosine and other oxidized bases can arise endogenously or following toxic insult, and these lesions may contribute to mutation, strand break formation, and activation of DNA damage responses if they are not repaired correctly or efficiently (Cooke et al., 2003; OECD, 2023).
This AOP was developed to represent the DNA damage-driven linear route within the broader ROS-growth AOP network. The route was selected because oxidative DNA damage is a well-established consequence of oxidative stress and because downstream events such as inadequate DNA repair, strand breaks, cell cycle disruption, and reduced cell proliferation provide a mechanistically coherent bridge between molecular damage and decreased organismal growth (Cuddihy and O'Connell, 2003; Conlon and Raff, 1999; OECD, 2022; OECD, 2023). The AOP was therefore designed to provide a focused, reviewable linear representation of one major mechanistic branch by which excessive ROS can impair growth.

Development strategy:
AOP 324 was developed using the principles described in OECD AOP guidance, including modular description of KEs and KERs, reuse of existing AOP-Wiki content where appropriate, evidence evaluation using biological plausibility, empirical support, essentiality, and quantitative understanding, and clear description of the biological domain of applicability (OECD, 2018, 2021). The intent was not to create a fully de novo set of biological objects, but to assemble a linear AOP from established and reusable AOP-Wiki components wherever possible. This modular strategy is important because the AOP is part of a broader ROS-growth AOP network and because its individual KEs and KERs are expected to be reused in other oxidative stress, genotoxicity, and growth impairment AOPs.
Existing AOP-Wiki content and OECD-endorsed AOPs were reviewed at an early stage to identify KEs and KERs that could be reused directly, adapted, or used as supporting context. AOP 296 was the primary source for the oxidative DNA damage module. It is an endorsed AOP describing oxidative DNA damage leading to chromosomal aberrations and mutations and includes KE 1634 (Increase, Oxidative DNA damage), KE 155 (Inadequate DNA repair), KE 1635 (Increase, DNA strand breaks), and relationships involving oxidative DNA damage, inadequate DNA repair, and strand break formation (AOP-Wiki, 2026b; OECD, 2023). AOP 478, an endorsed AOP on deposition of energy leading to cataracts, provided additional support for the upstream oxidative stress context, including KE 1392 (Oxidative stress), KE 1634, KE 155, KE 1635, and the relationship from oxidative stress to oxidative DNA damage in a radiation-relevant setting (AOP-Wiki, 2026a; Carrothers et al., 2025). AOP 212 was reviewed because it contains KE 1505 (Cell cycle, disrupted) and evidence that disruption of cell-cycle regulation can lead to downstream changes in cell fate (AOP-Wiki, 2026c). AOP 263 was reviewed because it is an endorsed AOP linking decreased cell proliferation to decreased growth, and AOP 324 reuses the downstream KE 1821 (Decrease, Cell proliferation), AO 1521 (Decrease, Growth), and KER 2205 (Decrease, Cell proliferation leads to Decrease, Growth) from that AOP (AOP-Wiki, 2026d; OECD, 2022; Song and Villeneuve, 2021).
In accordance with the OECD AOP coaching checklist (ver. 2024-10-30), the lead author (Y. Song) have communicated with the authors of the following existing KEs and KERs that are reused or expanded in this AOPN: KE 1115 (Mystery of ROS consortium, coordinated by S. Tanabe, NIHS Japan); KE 1392, KE 1634, KE 155, KE 1635, KER 2810, KER 1909, KER 1910 (AOP 296 and AOP 478: C. Yauk, University of Ottawa; V. Chauhan, Health Canada); KE 1505 (AOP 212: S. Tanabe, NIHS Japan); KE 55 (AOPs 12, 13, 17, 38, 48: relevant corresponding authors notified); KE 1446, KE 1771, KE 1821, KE 1521, KER 2203, KER 2204, KER 2205 (AOP 263: Y. Song, NIVA). Notification documentation is available from the corresponding author on request.
The resulting AOP 324 therefore represents an upstream extension and re-routing of established AOP-Wiki knowledge. Compared with AOP 296, AOP 324 extends upstream from oxidative DNA damage to increased ROS and oxidative stress and extends downstream from DNA damage response biology to decreased cell proliferation and growth. Compared with AOP 263, it reuses the final growth-relevant segment but provides a different upstream causal route, namely oxidative DNA damage and cell-cycle disruption rather than mitochondrial uncoupling and ATP depletion. Compared with AOP 478, it reuses the oxidative stress-DNA damage portion of the radiation AOP but directs that conserved genotoxic sequence toward growth inhibition rather than cataract formation. Compared with AOP 212, it reuses cell-cycle disruption as a modular KE but places it in the context of DNA strand break-mediated checkpoint activation rather than histone deacetylase inhibition.
The literature review and evidence assembly process followed an AI-human hybrid workflow. The first phase consisted of AOP-helpFinder searching and preliminary analysis. Search terms were developed for each event in the pathway, including KE names, common synonyms, endpoint terms, assay terms, taxonomic descriptors, and relevant species names. These terms were used in AOP-helpFinder to search PubMed for co-occurrence patterns between key events and related mechanistic concepts, following published approaches for literature mining in support of AOP development (Carvaillo et al., 2019; Jornod et al., 2022). The exported results included PMIDs, titles, abstracts, and matched key-event terms. These outputs were subjected to overlap analysis to remove redundant records and to filter the initial literature pool, including elimination of clearly irrelevant records and separation of taxa-related evidence where needed.
The second phase consisted of ChatGPT (OpenAI, San Francisco, CA, USA)-assisted screening. Titles and abstracts from AOP-helpFinder, together with records identified from targeted manual searches, were pre-screened using an large language model (LLM) as an auxiliary prioritization tool. The purpose of this step was not to replace expert judgment, but to increase efficiency and consistency during early evidence triage. The LLM was used to extract study metadata, including stressor, species, biological system, dose or concentration, and exposure duration; identify the evidence type represented in each study, such as biological plausibility, empirical support, or essentiality; and flag weight-of-evidence indicators including dose-response concordance, temporal concordance, incidence concordance, and intervention or rescue evidence. Studies were provisionally classified as high relevance, medium relevance, or low relevance.
High-relevance studies were retrieved for full-text review, whereas medium-relevance studies were retained as potential supporting evidence. Low-relevance studies were documented as low priority and excluded from detailed curation. For studies moved forward to full-text review, a second LLM-assisted pass was used to organize relevant information from the full paper. All LLM-generated outputs were checked directly against the original article text by human reviewers. The LLM was therefore used only as a screening and structuring aid, not as an independent evaluator of the evidence.
Data and methods availability: The literature evidence triage records, including AOP-helpFinder search term libraries, ChatGPT (OpenAI, San Francisco, CA, USA) screening outputs, and human reviewer verification notes, are available from the corresponding author ([e-mail address]) upon request. All ChatGPT-assisted screening outputs were verified against the original article text by at least one human expert reviewer before any evidence was accepted into KER evidence tables. ChatGPT was used only as an auxiliary prioritization and metadata-extraction tool and not as an independent evaluator of scientific content. The final snapshot PDF of this AOP and the review process PDF will be deposited at the AOP-Wiki forum following completion of the coaching compliance check.
The final phase consisted of manual expert curation and weight-of-evidence evaluation. Domain experts verified the relevance and interpretation of the literature selected in the earlier stages, resolved ambiguous cases, and extracted information to populate KER evidence tables. These tables captured the biological system studied, stressor, method, endpoint, result, concordance pattern, weight-of-evidence category, and bibliographic source. Expert review was then used to evaluate the evidence for each KER in terms of biological plausibility, empirical support, essentiality, quantitative understanding, and evidence gaps. Targeted manual searches were also used to fill specific gaps for ROS biology, oxidative DNA damage, DNA repair, DNA strand breaks, DNA damage response, cell cycle disruption, cell proliferation, and growth inhibition. Studies were prioritized when they measured two or more KEs in the same biological system, reported exposure time and dose or concentration, or provided evidence relevant to dose-response, temporal, or incidence concordance. Mechanistic reviews and OECD reports were used primarily to support biological plausibility, whereas primary experimental studies were prioritized for empirical support wherever possible (Cooke et al., 2003; Cuddihy and O'Connell, 2003; Qian et al., 2009; Hlavová et al., 2011; Quevedo et al., 2021; OECD, 2023).

Regulatory relevance (Decrease, Growth):
Growth is a regulatory relevant chronic toxicity endpoint for almost all organisms. Multiple OECD test guidelines have included growth either as a main endpoint of concern, or as an additional endpoint to be considered in the toxicity assessments. Relevant test guidelines include, but not only limited to:
-Test No. 201: Freshwater Alga and Cyanobacteria, Growth Inhibition Test
-Test No. 208: Terrestrial Plant Test: Seedling Emergence and Seedling Growth Test
-Test No. 211: Daphnia magna Reproduction Test
-Test No. 212: Fish, Short-term Toxicity Test on Embryo and Sac-Fry Stages
-Test No. 215: Fish, Juvenile Growth Test
-Test No. 221: Lemna sp. Growth Inhibition Test
-Test No. 228: Determination of Developmental Toxicity to Dipteran Dung Flies (Scathophaga stercoraria L. (Scathophagidae), Musca autumnalis De Geer (Muscidae))
-Test No. 241: The Larval Amphibian Growth and Development Assay (LAGDA)
-Test No. 407: Repeated Dose 28-day Oral Toxicity Study in Rodents
-Test No. 408: Repeated Dose 90-Day Oral Toxicity Study in Rodents
-Test No. 416: Two-Generation Reproduction Toxicity
-Test No. 422: Combined Repeated Dose Toxicity Study with the Reproduction/Developmental Toxicity Screening Test
-Test No. 443: Extended One-Generation Reproductive Toxicity Study
-Test No. 453: Combined Chronic Toxicity/Carcinogenicity Studies

Overall assessment:
The overall weight of evidence (WoE) supporting AOP 324 is considered moderate. Biological plausibility is high for all seven KERs in the pathway, reflecting well-established mechanistic connections between ROS accumulation, oxidative stress, oxidative DNA damage, inadequate DNA repair, DNA strand break formation, cell cycle checkpoint activation, reduced cell proliferation, and decreased growth. This biological coherence is reinforced by the reuse of curated KEs and KERs from OECD-endorsed AOPs 263, 296, 478, and 212, which independently support each module in the pathway. Empirical support is high for the upstream (ROSàoxidative stress, oxidative stressàDNA damage relationships), and decreases progressively toward the downstream cell cycle disruption and reduced cell proliferation events, where cross-KE studies in the same biological system are less common. Essentiality of the KEs is rated moderate for most events, reflecting mechanistic support and some intervention evidence but the absence of fully selective, pathway-specific blocking experiments across the whole AOP. Quantitative understanding is low to moderate for most KERs, with the exception of the cell proliferationàgrowth relationship reused from AOP 263, which has moderate quantitative support. The main uncertainties include the relative contribution of the genotoxic route compared with other branches of the broader ROS-growth AOP network, the dual role of ROS in physiological signaling versus toxicological damage, and the multifactorial nature of growth as an apical endpoint. Given the current state of evidence, AOP 324 is most suitable for qualitative and semi-quantitative applications, including mechanistic interpretation of oxidative DNA-damage-driven growth impairment, chemical prioritization, and support for integrated approaches to testing and assessment (IATA). More quantitative regulatory applications will require further empirical studies measuring multiple KEs in the same biological system and under the same stressor exposure (OECD, 2018; Becker et al., 2015).

Domain of applicability:
The biological domain of applicability of AOP 324 is defined by the conservation of the KEs and KERs linking oxidative DNA damage to impaired proliferation and growth. The AOP is applicable to aerobic eukaryotic systems in which ROS can oxidize DNA, DNA repair and checkpoint responses regulate genomic integrity, cell cycle progression determines proliferation, and proliferation contributes to growth. The AOP is most relevant to developmental or actively growing systems, including algae, embryos, larvae, juveniles, and proliferative tissues.
The stressor domain is broad but not unlimited. Stressors are relevant when they generate ROS, impair antioxidant defenses, induce oxidative DNA lesions, or produce DNA strand breaks through mechanisms that converge on oxidative damage and checkpoint activation. Examples include redox-cycling organic chemicals, peroxides, metals, nanoparticles, ionizing radiation, ultraviolet radiation, and other stressors capable of producing oxidative DNA damage. The AOP should not be used where decreased growth is driven primarily by mechanisms unrelated to oxidative DNA damage or cell-cycle disruption.

Essentiality of the key events:
Essentiality was evaluated at the AOP level by considering whether modification of an upstream KE would be expected to prevent, attenuate, or alter downstream KEs and/or the AO. Because many KEs in this AOP represent conserved cellular stress-response processes, direct essentiality evidence is strongest for some biological modules and weaker for others. Evidence is summarized below.
Key event | Essentiality | Rationale | Experimental manipulation evidence (KE knock-out / inhibition / rescue) | Uncertainties
Event 1115: Reactive oxygen species, increased | Moderate | ROS are causally linked to oxidative stress because oxidative stress occurs when oxidant formation exceeds antioxidant capacity. Antioxidant and radical-scavenging interventions can reduce oxidative stress and oxidative DNA damage in many systems, supporting the importance of ROS as an upstream driver (Schieber and Chandel, 2014; Sies et al., 2017; OECD, 2023). | Indirect: antioxidant and ROS-scavenger pre-treatment reduces oxidative stress and downstream damage across oxidative-stress models (Schieber and Chandel, 2014; Sies et al., 2017). No selective single-source ROS knock-out is available. | ROS can also function in physiological signaling at low levels; oxidative stress can be sustained by altered antioxidant capacity even when a specific ROS source is removed.
Event 1392: Oxidative stress, increased | High | Oxidative stress provides the biochemical context for oxidative DNA damage. Excess ROS and redox imbalance can oxidize DNA bases and promote strand breaks; AOP 478 and AOP 296 both use oxidative stress/oxidative DNA damage relationships as central components of endorsed AOP logic (AOP-Wiki, 2026a, 2026b; Cooke et al., 2003; Carrothers et al., 2025; OECD, 2023). | Indirect: modulation of antioxidant capacity alters progression to oxidative macromolecular damage; oxidative stress is the curated hub KE in endorsed AOP 478 (AOP-Wiki, 2026a; Carrothers et al., 2025). | Cellular antioxidant and DNA repair capacity can delay or prevent progression to downstream events.
Event 1634: Oxidative DNA damage, increased | Moderate to high | AOP 296 identifies oxidative DNA damage as a core initiating event for irreversible genomic damage and reports support from studies using ROS scavengers and DNA repair modulation (AOP-Wiki, 2026b; OECD, 2023). Oxidative lesions such as 8-oxo-dG are mechanistically linked to repair demand and strand break formation (Cooke et al., 2003). | Indirect: ROS-scavenger and DNA-repair-modulation studies referenced in endorsed AOP 296 alter oxidative DNA lesion burden (AOP-Wiki, 2026b; OECD, 2023; Cooke et al., 2003). | Direct intervention studies that isolate oxidative DNA damage while keeping other ROS-mediated damage constant are limited.
Event 155: Inadequate DNA repair, increased | Moderate | DNA repair capacity determines whether oxidative lesions are correctly resolved or persist as repair intermediates and strand breaks. AOP 296 explicitly includes inadequate DNA repair as a key event connecting oxidative DNA damage to downstream genomic damage (AOP-Wiki, 2026b; OECD, 2023). | Indirect: repair-capacity modulation changes strand-break persistence; included as a KE in endorsed AOP 296 (AOP-Wiki, 2026b; OECD, 2023). | Repair systems differ by lesion type, cell-cycle phase, species, and tissue; direct essentiality evidence is context-specific.
Event 1635: DNA strand breaks, increased | Moderate | DNA strand breaks are strong activators of DNA damage checkpoint signaling and are central to the transition from molecular damage to cell-cycle disruption. AOP 296 and AOP 478 both include DNA strand breaks in genotoxic pathways downstream of oxidative stress or oxidative DNA damage (AOP-Wiki, 2026a, 2026b; Carrothers et al., 2025; OECD, 2023). | Indirect: strand-break burden tracks with checkpoint activation; shared with endorsed AOPs 296 and 478 (AOP-Wiki, 2026a, 2026b; OECD, 2023). | DNA strand breaks may arise from direct DNA attack, repair intermediates, or replication stress; separating these routes can be difficult.
Event 1505: Cell cycle disruption, increased | Moderate | Cell-cycle disruption is essential for translating DNA damage into reduced proliferation. AOP 212 reuses cell-cycle disruption as a key event in an endorsed pathway, and DNA damage checkpoint literature supports the causal role of checkpoint activation in delaying or arresting cell-cycle progression (AOP-Wiki, 2026c; Cuddihy and O'Connell, 2003). | Indirect: checkpoint activation following DNA damage demonstrated in algae and zebrafish cells (Hlavóvá et al., 2011; Quevedo et al., 2021); KE reused from endorsed AOP 212 (AOP-Wiki, 2026c). | Transient arrest may allow repair and recovery; sustained arrest is more clearly linked to decreased proliferation.
Event 1821: Cell proliferation, decreased | Moderate | Reduced proliferation is a direct determinant of tissue and organismal growth. AOP 263 reuses this KE and KER 2205 as the final step from decreased proliferation to decreased growth (AOP-Wiki, 2026d; OECD, 2022; Song and Villeneuve, 2021). | Indirect: proliferation deficit links bioenergetic/genotoxic upstream to growth; reused from endorsed AOP 263 with KER 2205 (AOP-Wiki, 2026d; Conlon and Raff, 1999; OECD, 2022; Song and Villeneuve, 2021). | Growth is multifactorial and can also be influenced by energy allocation, nutrition, endocrine signaling, and cell death.
Event 1521: Growth, decreased (AO) | Not applicable (AO) | As the adverse outcome, essentiality is assessed for upstream KEs; AOP 263 provides precedent for decreased growth as an AO downstream of these modules (OECD, 2022; Song and Villeneuve, 2021). | Not applicable (AO). |

Weight of evidence:
The evidence assessment is organized by KER. Calls follow the OECD framework for biological plausibility, empirical support, and quantitative understanding (OECD, 2018, 2021).
Biological plausibility of KERs
KER | Evidence | Rationale
Relationship 2009: ROS increase leads to oxidative stress increase | High | The relationship is mechanistic and widely accepted: oxidative stress reflects an imbalance between oxidants and antioxidant defenses, and ROS are the dominant oxidant species represented in this AOP. AOP 478 also describes deposition of energy leading to ROS production and oxidative stress (Schieber and Chandel, 2014; Sies et al., 2017; AOP-Wiki, 2026a; Carrothers et al., 2025).
Relationship 2810: oxidative stress increase leads to oxidative DNA damage increase | High | ROS generated under oxidative stress can oxidize DNA bases and damage the sugar-phosphate backbone. This KER is shared with endorsed AOP 478 and provides the upstream connection into the oxidative DNA damage module of AOP 296 (AOP-Wiki, 2026a, 2026b; Cooke et al., 2003; OECD, 2023).
Relationship 1909: oxidative DNA damage increase leads to inadequate DNA repair increase | High | Oxidative DNA lesions increase demand on base excision repair and related repair processes. When lesion burden or repair intermediates exceed repair capacity, repair becomes inadequate. This relationship is used in AOP 296 and AOP 478 (AOP-Wiki, 2026a, 2026b; OECD, 2023).
Relationship 1910: inadequate DNA repair increase leads to DNA strand breaks increase | Moderate to high | Inadequate or incomplete repair can generate or allow persistence of strand breaks, including repair intermediates and replication-associated breaks. AOP 296 includes this relationship as part of the oxidative DNA damage module (AOP-Wiki, 2026b; OECD, 2023).
Relationship 3480: DNA strand breaks increase leads to cell cycle disruption increase | High | DNA strand breaks activate DNA damage response pathways, including ATM/ATR and checkpoint signaling, that delay or arrest cell-cycle progression to allow repair or prevent propagation of damage (Cuddihy and O'Connell, 2003; OECD, 2023).
Relationship 3363: cell cycle disruption increase leads to cell proliferation decrease | High | Cell proliferation requires orderly progression through the cell cycle. Sustained checkpoint activation, G1/S arrest, G2/M arrest, or mitotic disruption reduces the rate of cell division. KE 1505 is shared with AOP 212, supporting its reuse as a modular checkpoint-related KE (AOP-Wiki, 2026c; Cuddihy and O'Connell, 2003).
Relationship 2205: cell proliferation decrease leads to growth decrease | High | Organismal and tissue growth depend on net accumulation of cell number, cell size, and extracellular components. This relationship is reused from endorsed AOP 263, where decreased cell proliferation is linked to decreased growth (AOP-Wiki, 2026d; Conlon and Raff, 1999; OECD, 2022; Song and Villeneuve, 2021).
Empirical support for KERs
KER | Evidence | Rationale | Inconsistencies or limitations
Relationship 2009: ROS increase leads to oxidative stress increase | High | Multiple experimental systems show concordance between ROS generation and oxidative stress biomarkers. For example, paraquat increased ROS and antioxidant enzyme responses in Chlorella vulgaris (Qian et al., 2009), and radiation-induced ROS/oxidative stress relationships are documented in AOP 478 (AOP-Wiki, 2026a; Carrothers et al., 2025). | Direct ROS measurements are technically challenging and probe-specific; some studies infer ROS from antioxidant responses or downstream damage.
Relationship 2810: oxidative stress increase leads to oxidative DNA damage increase | Moderate to high | Oxidative stress is widely associated with oxidative DNA lesions and DNA strand-break endpoints. AOP 478 includes oxidative stress leading to oxidative DNA damage and reports high biological plausibility, while AOP 296 provides a curated oxidative DNA damage module (AOP-Wiki, 2026a, 2026b; Cooke et al., 2003; OECD, 2023). | Some studies measure DNA strand breaks rather than lesion-specific oxidative DNA damage; stressor-specific pathways may include direct genotoxicity.
Relationship 1909: oxidative DNA damage increase leads to inadequate DNA repair increase | Moderate | AOP 296 identifies this relationship and supports it with evidence that excessive oxidative lesions can overwhelm or alter repair processes (AOP-Wiki, 2026b; OECD, 2023). | Direct co-measurement of oxidative lesions and inadequate repair in the same study is less common than measurement of damage endpoints alone.
Relationship 1910: inadequate DNA repair increase leads to DNA strand breaks increase | Moderate | AOP 296 includes inadequate repair leading to DNA strand breaks and broader genomic damage, supported by genotoxicity evidence and repair biology (AOP-Wiki, 2026b; OECD, 2023). | Directionality can be difficult because strand breaks can both result from repair intermediates and trigger repair responses.
Relationship 3480: DNA strand breaks increase leads to cell cycle disruption increase | Moderate | Green algal studies show DNA strand breaks and cell-cycle disruption or division impairment following genotoxic stressors: N-OH-2-AAF-induced DNA strand breaks in Chlamydomonas reinhardtii (David et al., 2009) and zeocin/FdUrd-associated cell-cycle effects in Scenedesmus quadricauda (Hlavová et al., 2011). Silver exposure in embryonic zebrafish cells produced DNA damage and cell-cycle arrest responses (Quevedo et al., 2021). | Evidence is taxonomically diverse but not always tied specifically to oxidative DNA damage as the upstream cause.
Relationship 3363: cell cycle disruption increase leads to cell proliferation decrease | Moderate | Cell-cycle disruption is empirically associated with reduced division and proliferation. AOP 212 provides support for cell-cycle disruption as a reusable KE in an endorsed AOP context, and algal and zebrafish cell studies show reduced division/proliferation following DNA damage-related cell-cycle effects (AOP-Wiki, 2026c; Hlavová et al., 2011; Quevedo et al., 2021). | Recovery can occur if damage is repaired; transient checkpoint activation does not necessarily lead to long-term proliferation decrease.
Relationship 2205: cell proliferation decrease leads to growth decrease | Moderate | AOP 263 reports this relationship as the final growth-relevant KER and assesses it in an endorsed AOP context. Growth effects in algae exposed to paraquat and other stressors provide additional organism-level consistency (AOP-Wiki, 2026d; Qian et al., 2009; Jamers and De Coen, 2010; OECD, 2022; Song and Villeneuve, 2021). | Growth is an apical endpoint influenced by many processes; direct co-measurement of cell proliferation and organismal growth is less common than measurement of growth alone.
Inconsistencies and uncertainties
The main uncertainty in AOP 324 is that ROS-mediated growth inhibition can proceed through multiple branches, including genotoxic, energetic, lipid peroxidation, protein oxidation, and cell death pathways. The present AOP captures only the genotoxic branch. Therefore, failure to observe one KE in this linear pathway does not exclude ROS-mediated growth inhibition through another branch of the broader AOP network. Another uncertainty is the dual biological role of ROS. Low or transient ROS levels may support adaptive redox signaling, whereas sustained or excessive ROS promotes oxidative stress and damage. Quantitative thresholds separating adaptive from adverse ROS signaling are not well established across taxa.
A further uncertainty is the directionality and specificity of DNA repair-related events. Oxidative DNA damage can lead to repair activation, repair intermediates, strand breaks, or mutation depending on lesion type and cell-cycle phase. Similarly, DNA strand breaks can be both a consequence of inadequate repair and a stimulus for repair. For AOP-Wiki purposes, the KER sequence used in this AOP follows the linear representation shown in Figure 1 and aligns with the curated oxidative DNA damage module of AOP 296. Finally, the linkage between reduced cell proliferation and decreased growth is biologically strong, but growth is affected by many other physiological factors. This limits quantitative prediction of organismal growth from upstream molecular events.

Known modulating factors:
Modulating factors may alter the probability, magnitude, or timing of progression from one KE to the next. The factors below are expected to influence multiple KERs in AOP 324 and should be considered when interpreting experimental evidence.
Modulating factor | Influence or outcome | KER(s) involved | Supporting citations
Antioxidant capacity | Higher antioxidant capacity can buffer ROS and reduce oxidative stress and DNA damage; lower capacity can increase sensitivity. | 2009, 2810 | Sies et al. (2017); Schieber and Chandel (2014)
DNA repair capacity | Higher repair capacity can reduce persistence of oxidative DNA lesions and prevent strand breaks; impaired repair increases downstream risk. | 1909, 1910 | Cooke et al. (2003); OECD (2023)
Cell-cycle phase | DNA damage outcomes differ by cell-cycle phase because repair pathway choice and checkpoint sensitivity vary across G1, S, G2, and M phases. | 1910, 3480, 3363 | Cuddihy and O'Connell (2003); OECD (2023)
Life stage and growth rate | Rapidly growing or developing organisms may be more sensitive because decreased proliferation has a larger impact on growth. | 3363, 2205 | Conlon and Raff (1999); OECD (2022)
Stressor type and dose rate | Radiation, redox-cycling chemicals, metals, and nanoparticles can differ in ROS production dynamics and direct DNA-damaging potential. | 2009, 2810, 3480 | AOP-Wiki (2026a); Carrothers et al. (2025); Quevedo et al. (2021)

Quantitative considerations:
Quantitative understanding of AOP 324 is strongest for local relationships that have well-defined biological or assay endpoints, and weaker for full-pathway prediction from ROS increase to decreased growth. Direct quantitative prediction is limited by the short half-life and assay dependence of ROS measurements, variability in oxidative DNA damage endpoints, differences in repair capacity, and the multifactorial nature of growth.
KER | Evidence | Rationale
Relationship 2009: ROS increase leads to oxidative stress increase | Low to moderate | ROS and oxidative stress biomarkers can be measured quantitatively, but direct ROS measurement is probe- and context-dependent. AOP 478 reports high quantitative understanding for deposition of energy leading to oxidative stress, but this does not translate directly into a generalized ROS-to-oxidative-stress response-response model for all stressors (AOP-Wiki, 2026a; Sies et al., 2017).
Relationship 2810: oxidative stress increase leads to oxidative DNA damage increase | Low to moderate | Oxidative DNA damage endpoints such as 8-oxo-dG and comet assay endpoints can be quantified, but quantitative prediction from oxidative stress biomarkers to DNA lesion burden remains limited and context-dependent (Cooke et al., 2003; OECD, 2023; AOP-Wiki, 2026a).
Relationship 1909: oxidative DNA damage increase leads to inadequate DNA repair increase | Low | Quantitative thresholds at which oxidative DNA damage overwhelms repair capacity are not well generalized across taxa, cell types, or lesion types (OECD, 2023).
Relationship 1910: inadequate DNA repair increase leads to DNA strand breaks increase | Low | Repair kinetics can be measured, but quantitative prediction of strand break accumulation from inadequate repair remains context-specific (OECD, 2023).
Relationship 3480: DNA strand breaks increase leads to cell cycle disruption increase | Moderate | DNA strand breaks and cell-cycle phase distribution can be quantified, and threshold-like checkpoint responses are biologically expected. However, quantitative relationships vary by cell type, repair capacity, and checkpoint status (Cuddihy and O'Connell, 2003; Hlavová et al., 2011; Quevedo et al., 2021).
Relationship 3363: cell cycle disruption increase leads to cell proliferation decrease | Moderate | Cell-cycle arrest and proliferation can both be quantified, but quantitative translation depends on arrest duration, reversibility, and cell population dynamics (Cuddihy and O'Connell, 2003).
Relationship 2205: cell proliferation decrease leads to growth decrease | Moderate | AOP 263 reports moderate quantitative understanding for this KER. Growth models and developmental biology support the relationship, but quantitative prediction across taxa and exposure contexts remains limited (AOP-Wiki, 2026d; Conlon and Raff, 1999; OECD, 2022; Song and Villeneuve, 2021).
BMD/POD-anchored concordance
The following BMD/POD concordance table provides quantitative anchoring for AOP 324 in line with Handbook section 4C. Algal EC50/LOEC values supply POD magnitudes for the downstream energetic and growth events, and the gamma-Daphnia moPOD ordering (Song et al., 2023) is included as cross-network POD-magnitude context. Values are presented as POD magnitudes, not as a causal re-ordering of KEs.
Key event (functional category) | POD metric | POD value (units as noted) | POD ordering | Source
KE 1771: ATP pool, decreased (Chlamydomonas, paraquat) | EC50 | 0.34 µM | upstream of death | Nestler et al., 2012
KE 55: Cell death (Chlamydomonas, paraquat) | EC50 | ~1.0 µM | downstream of ATP | Nestler et al., 2012
AO 1521: Growth, decreased (Chlamydomonas, paraquat) | EC50 / LOEC | 0.26 µM / 0.1 µM | apical | Jamers and De Coen, 2010
KE 1115: ROS, increased (mROS) | moPOD (multiomics POD) | 0.4 mGy/h | 1 (most sensitive) | Song et al., 2023

Potential applications:
AOP 324 can support mechanistic interpretation of toxicity data where ROS generation, oxidative stress, DNA damage, cell cycle disruption, or reduced proliferation are observed together with growth effects. The AOP may be useful for hazard identification, prioritization of stressors that generate oxidative DNA damage, and organization of evidence in IATA or defined approaches. It can also support chemical grouping or read-across where chemicals share evidence of ROS-mediated DNA damage and downstream checkpoint or proliferation effects.
The AOP also highlights assay opportunities and gaps. Several KEs can be measured using established or standardized methods, including DNA strand breaks using OECD TG 489 and growth using OECD growth-related test guidelines such as TG 201 and TG 210 (OECD, 2011, 2013, 2014). Other KEs, such as ROS increase, oxidative DNA damage, inadequate DNA repair, and cell cycle disruption, are supported by mechanistic assays but may require careful interpretation of assay specificity and biological context. High-throughput or other new approach methodology (NAM) assays measuring oxidative stress responses, DNA damage signaling, cell cycle arrest, and proliferation may be mapped to the AOP to support screening and prioritization.
For regulatory application, the AOP is currently most suitable for qualitative or semi-quantitative use, such as supporting biological plausibility, organizing mechanistic evidence, and identifying data gaps. More quantitative applications, such as prediction of decreased growth from upstream ROS or oxidative DNA damage measurements, will require further development of response-response relationships, better characterization of modulating factors, and additional studies measuring multiple KEs in the same biological system over time.

References:
Ankley, G. T., Bennett, R. S., Erickson, R. J., Hoff, D. J., Hornung, M. W., Johnson, R. D., Mount, D. R., Nichols, J. W., Russom, C. L., Schmieder, P. K., Serrano, J. A., Tietge, J. E., & Villeneuve, D. L. (2010). Adverse outcome pathways: A conceptual framework to support ecotoxicology research and risk assessment. Environmental Toxicology and Chemistry, 29(3), 730-741. https://doi.org/10.1002/etc.34
AOP-Wiki. (2026a). AOP 478: Deposition of energy leading to occurrence of cataracts. Collaborative Adverse Outcome Pathway Wiki. Accessed 14 May 2026.
AOP-Wiki. (2026b). AOP 296: Oxidative DNA damage leading to chromosomal aberrations and mutations. Collaborative Adverse Outcome Pathway Wiki. Accessed 14 May 2026.
AOP-Wiki. (2026c). AOP 212: Histone deacetylase inhibition leading to testicular atrophy. Collaborative Adverse Outcome Pathway Wiki. Accessed 14 May 2026.
AOP-Wiki. (2026d). AOP 263: Uncoupling of oxidative phosphorylation leading to growth inhibition via decreased cell proliferation. Collaborative Adverse Outcome Pathway Wiki. Accessed 14 May 2026.
Becker, R. A., Ankley, G. T., Edwards, S. W., Kennedy, S. W., Linkov, I., Meek, M. E., Sachana, M., Segner, H., Van der Burg, B., Villeneuve, D. L., Watanabe, H., & Barton-Maclaren, T. S. (2015). Increasing scientific confidence in adverse outcome pathways: Application of tailored Bradford-Hill considerations for evaluating weight of evidence. Regulatory Toxicology and Pharmacology, 72(3), 514-537. https://doi.org/10.1016/j.yrtph.2015.04.004
Carrothers, E., et al. (2025). Adverse Outcome Pathway on Deposition of Energy Leading to Cataracts. OECD Series on Adverse Outcome Pathways, No. 40. OECD Publishing, Paris. https://doi.org/10.1787/5ad6b263-en
Carvaillo, J.-C., Barouki, R., Coumoul, X., & Audouze, K. (2019). Linking bisphenol S to adverse outcome pathways using a combined text mining and systems biology approach. Environmental Health Perspectives, 127(4), 047005. https://doi.org/10.1289/EHP4200
Conlon, I., & Raff, M. (1999). Size control in animal development. Cell, 96(2), 235-244. https://doi.org/10.1016/S0092-8674(00)80563-2
Cooke, M. S., Evans, M. D., Dizdaroglu, M., & Lunec, J. (2003). Oxidative DNA damage: Mechanisms, mutation, and disease. The FASEB Journal, 17(10), 1195-1214. https://doi.org/10.1096/fj.02-0752rev
Cuddihy, A. R., & O'Connell, M. J. (2003). Cell-cycle responses to DNA damage in G2. International Review of Cytology, 222, 99-140. https://doi.org/10.1016/S0074-7696(02)22013-6
Fang, P., Li, X., Zhang, Y., & Wang, Z. (2024). Single and joint bioaccumulation and toxicity of isoproturon and cadmium in green algae (Chlamydomonas reinhardtii). Chemical and Biological Technologies in Agriculture, 11, 106. https://doi.org/10.1186/s40538-024-00617-6
Finkel, T., & Holbrook, N. J. (2000). Oxidants, oxidative stress and the biology of aging. Nature, 408(6809), 239-247. https://doi.org/10.1038/35041687
Jamers, A., & De Coen, W. (2010). Effect assessment of the herbicide paraquat on a green alga using differential gene expression and biochemical biomarkers. Environmental Toxicology and Chemistry, 29(4), 893-901. https://doi.org/10.1002/etc.102
Jornod, F., Jaylet, T., Blaha, L., Sarigiannis, D., Tamisier, L., & Audouze, K. (2022). AOP-helpFinder webserver: A tool for comprehensive analysis of the literature to support adverse outcome pathways development. Bioinformatics, 38(4), 1173-1175. https://doi.org/10.1093/bioinformatics/btab750
Murphy, M. P. (2009). How mitochondria produce reactive oxygen species. Biochemical Journal, 417(1), 1-13. https://doi.org/10.1042/BJ20081386
OECD. (2011). Test No. 201: Freshwater alga and cyanobacteria, growth inhibition test. OECD Guidelines for the Testing of Chemicals, Section 2. OECD Publishing, Paris. https://doi.org/10.1787/9789264069923-en
OECD. (2013). Test No. 210: Fish, early-life stage toxicity test. OECD Guidelines for the Testing of Chemicals, Section 2. OECD Publishing, Paris. https://doi.org/10.1787/9789264203785-en
OECD. (2014). Test No. 489: In vivo mammalian alkaline comet assay. OECD Guidelines for the Testing of Chemicals, Section 4. OECD Publishing, Paris. https://doi.org/10.1787/9789264224179-en
OECD. (2018). Users' Handbook Supplement to the Guidance Document for Developing and Assessing Adverse Outcome Pathways. OECD Series on Adverse Outcome Pathways, No. 1. OECD Publishing, Paris. https://doi.org/10.1787/5jlv1m9d1g32-en
OECD. (2021). Guidance Document for the Scientific Review of Adverse Outcome Pathways. OECD Series on Testing and Assessment, No. 344. OECD Publishing, Paris.
OECD. (2022). Uncoupling of oxidative phosphorylation leading to growth inhibition via decreased cell proliferation. OECD Series on Adverse Outcome Pathways, No. 28. OECD Publishing, Paris. https://doi.org/10.1787/f20867c1-en
OECD. (2023). Oxidative DNA damage leading to chromosomal aberrations and mutations. OECD Series on Adverse Outcome Pathways, No. 29. OECD Publishing, Paris. https://doi.org/10.1787/399d2c34-en
Qian, H., Chen, W., Sun, L., Jin, Y., Liu, W., & Fu, Z. (2009). Inhibitory effects of paraquat on photosynthesis and the response to oxidative stress in Chlorella vulgaris. Ecotoxicology, 18(5), 537-543. https://doi.org/10.1007/s10646-009-0311-8
Quevedo, A. C., Lynch, I., & Valsami-Jones, E. (2021). Cellular repair mechanisms triggered by exposure to silver nanoparticles and ionic silver in embryonic zebrafish cells. Environmental Science: Nano, 8(9), 2507-2522. https://doi.org/10.1039/D1EN00422K
Schieber, M., & Chandel, N. S. (2014). ROS function in redox signaling and oxidative stress. Current Biology, 24(10), R453-R462. https://doi.org/10.1016/j.cub.2014.03.034
Sies, H., Berndt, C., & Jones, D. P. (2017). Oxidative stress. Annual Review of Biochemistry, 86, 715-748. https://doi.org/10.1146/annurev-biochem-061516-045037
Song, Y., & Villeneuve, D. L. (2021). AOP report: Uncoupling of oxidative phosphorylation leading to growth inhibition via decreased cell proliferation. Environmental Toxicology and Chemistry, 40(11), 2951-2963. https://doi.org/10.1002/etc.5197
Valko, M., Morris, H., & Cronin, M. T. D. (2005). Metals, toxicity and oxidative stress. Current Medicinal Chemistry, 12(10), 1161-1208. https://doi.org/10.2174/0929867053764635
Hlavová, M., Čížková, M., Vítová, M., Bišová, K., & Zachleder, V. (2011). DNA damage during G2 phase does not affect cell cycle progression of the green alga Scenedesmus quadricauda. PLoS ONE, 6(5), e19626. https://doi.org/10.1371/journal.pone.0019626